Pathway: L-lysine biosynthesis via DAP pathway
Organism: Yersinia pestis bv. Antiqua (strain Nepal516)

Class: Amino-acid biosynthesis

Sub-pathway: (S)-tetrahydrodipicolinate from L-aspartate
Step 4 of 4: 4-hydroxy-tetrahydrodipicolinate reductase, gene dapB (YPN_0353), UniProt Q1CMU5, EC 1.17.1.8
  (S)-2,3,4,5-tetrahydrodipicolinate + NAD(+) + H2O = (2S,4S)-4-hydroxy-2,3,4,5-tetrahydrodipicolinate + NADH + H(+) [RHEA:35323]
  (S)-2,3,4,5-tetrahydrodipicolinate + NADP(+) + H2O = (2S,4S)-4-hydroxy-2,3,4,5-tetrahydrodipicolinate + NADPH + H(+) [RHEA:35331]
  Location: Cytoplasm
  Function: Catalyzes the conversion of 4-hydroxy-tetrahydrodipicolinate (HTPA) to tetrahydrodipicolinate.
  Evidence for the pathway: by sequence model

Sub-pathway: LL-2,6-diaminopimelate from (S)-tetrahydrodipicolinate (succinylase route)
Step 1 of 3: 2,3,4,5-tetrahydropyridine-2,6-dicarboxylate N-succinyltransferase, gene dapD (YPN_2960), UniProt Q1CFE3, EC 2.3.1.117
  (S)-2,3,4,5-tetrahydrodipicolinate + succinyl-CoA + H2O = (S)-2-succinylamino-6-oxoheptanedioate + CoA [RHEA:17325]
  Location: Cytoplasm
  Evidence for the pathway: by sequence model
Step 3 of 3: Succinyl-diaminopimelate desuccinylase, gene dapE (YPN_1332), UniProt Q1CK18, EC 3.5.1.18
  N-succinyl-(2S,6S)-2,6-diaminopimelate + H2O = (2S,6S)-2,6-diaminopimelate + succinate [RHEA:22608]
  Cofactors: Zn(2+), Co(2+)
  Evidence for the pathway: by sequence model

Sub-pathway: DL-2,6-diaminopimelate from LL-2,6-diaminopimelate
Step 1 of 1: Diaminopimelate epimerase, gene dapF (YPN_0119), UniProt Q1CNH8, EC 5.1.1.7
  (2S,6S)-2,6-diaminopimelate = meso-2,6-diaminopimelate [RHEA:15393]
  Location: Cytoplasm
  Evidence for the pathway: by sequence model
